s-Triazine Metabolism Metapathway: biotransformation pathway (enviPath, EAWAG-BBD)

The s-triazine compounds include many pesticides of widespread use in agriculture. S-triazines are characterized by a symmetrical hexameric ring consisting of alternating carbon and nitrogen atoms (pictured below). This meta-pathway will primarily discuss the s-triazine pesticides and similar compounds; however, there are many other groups of s-triazine compounds. In the s-triazine family, atrazine is the most widely used, and the most studied. The pathways below are largely derived from knowledge of the atrazine degradation pathways. Other s-triazines may be degraded by similar mechanisms. In representing the compounds below, we show only the primary ring, amino residues and R-groups. The composition of the R-groups for each compound is designated by the abbreviations employed by Cook (1987, FEMS Microbiol. Rev. 46 93-116) or developed here, as summarized below. The points at which many common triazines feed into the catabolism pathway are shown below. The degree to which these compounds have been studied is indicated by the appearance of the arrow from the compound name to its entry to the pathway. Well Known: Degradation of this compound is well established. Most of the steps and many of the genes catalyzing them have been identified. Known: Degradation of this compound is well established. Many of the steps and a few of the genes catalyzing them have been identified. Partially Known: Degradation of this compound has been observed. Intermediates have been identified which suggest the steps shown here. Putative: Degradation of this compound has been observed. Based on its degradation and the few intermediates identified, it may be degraded through the shown pathway. Unknown: Partial degradation of this compound has been observed. It possibly may be degraded through the shown pathway. Click on a boxed name or phrase for more information. Click on a to see an example of that type of reaction in the atrazine pathway. Click on a boxed name or phrase for more information. Click on a to see an example of that type of reaction in the atrazine pathway.